MTNR1B: innate immunity interactions
Curated in InnateDB. Organism: Homo sapiens.

ARNTL interacts with MTNR1B (physical association; MTNR1B dna). chromatin immunoprecipitation assay, myometrial cell, myometrium, PMID 25939854